Increase, Reactive oxygen species leads to Increase, CNS Neural cell death
Key event relationship 3537, AOP-Wiki
Upstream event: Increase, Reactive oxygen species
Downstream event: Increase, CNS Neural cell death

Part of:
- Decreased DNA methylation of FAM50B/PTCHD3 leading to IQ loss of children via PI3K-Akt pathway (AOP 569)